7alpha,12alpha-dihydroxy-3-oxochol-4-en-24-oyl-CoA (cpd37404) in ModelSEED biochemistry

formula C45H66N7O20P3S, charge -4; SMILES C[C@H](CCC(=O)SCCNC(=O)CCNC(=O)[C@H](O)C(C)(C)COP(=O)([O-])OP(=O)([O-])OC[C@H]1O[C@@H](n2cnc3c(N)ncnc32)[C@H](O)[C@@H]1OP(=O)([O-])[O-])[C@H]1CC[C@H]2[C@@H]3[C@H](O)CC4=CC(=O)CC[C@]4(C)[C@H]3C[C@H](O)[C@]12C; InChIKey KJGXHAKCKWIECY-FMNMLSRDSA-J

Synonyms: 7alpha,12alpha-dihydroxy-3-oxochol-4-en-24-oyl-coenzyme A(4-)

ChEBI 132977

Formed in:
- NAD + 3-oxo-choloyl-CoA <=> NADH + H+ + 7alpha,12alpha-dihydroxy-3-oxochol-4-en-24-oyl-CoA (rxn54138)
Consumed in:
- 7alpha,12alpha-dihydroxy-3-oxochol-4-en-24-oyl-CoA => H2O + 12alpha-hydroxy-3-oxochola-4,6-dien-24-oyl-CoA (rxn48617)